TNIK: pathway-derived functional interactions
Reactome functional interaction network. Organism: Homo sapiens.

- TNIK acts on [activation] MAP3K1.
- TNIK is acted on by [activation] TNF, TNFRSF1A, TRADD, TRAF2.
- TNIK is functionally linked, without direction, to [same complex, shared input] CTNNB1, TCF7L2.